bioallethrin
Mus musculus, Comparative Toxicogenomics Database, MeSH C018465

Interactions in context:
- [DDT co-treated with bioallethrin] results in increased expression of CHRM4 mRNA (PMID 10192214)
